EC 3.4.21.75: Furin (BRENDA) (part 4 of 10)
Reaction: Release of mature proteins from their proproteins by cleavage of -Arg-Xaa-Yaa-Arg-/- bonds, where Xaa can by any amino acid and Yaa is Arg or Lys. Releases albumin, complement component C3 and von Willebrand factor from their respective precursors
Inhibitors (-) in Homo sapiens: Nalpha(carbamidoyl)Arg-Arg-Val-Arg 4-amidinobenzylamide [Hardes 2017]; (1S,14S,17S,20S,23S,26S,33r)-26-amino-N-(4-carbamimidoylbenzyl)-20,23-bis(3-guanidinopropyl)-17-neopentyl-4,8,16,19,22,25,32-heptaoxo-3,9,15,18,21,24,31-heptaazabicyclo[31.2.2]heptatriacontane-14-carboxamide [Van Lam van 2019]; Ac-Ac-RQIKIWFQNRRMKWKKRVR 4-amidinobenzylamide [Van Lam van 2019]; Ac-AGYLLGKINLKALAALAKKILRVR 4-amidinobenzylamide [Van Lam van 2019]; Ac-RRRRRRRVR 4-amidinobenzylamide [Van Lam van 2019]; Ac-YGRKKRRQRRRVR 4-amidinobenzylamide [Van Lam van 2019]; Arg-Arg-Arg-Arg-Arg-Arg [Van Lam van 2019]; Arg-Arg-Arg-Arg-Arg-Arg-Arg-Arg [Van Lam van 2019]; Arg-Arg-Arg-Arg-Arg-Arg-Arg-Arg-Arg-Arg [Van Lam van 2019]; Arg-Arg-Arg-Val-Arg-4-amidinobenzylamide [Van Lam van 2019]; cyclo[(Arg)10] [Van Lam van 2019]; cyclo[(Arg)6] [Van Lam van 2019]; cyclo[(Arg)8] [Van Lam van 2019]; cyclo[glutaryl-Arg-Arg-Arg-Lys]-Arg 4-amidinobenzylamide [Van Lam van 2019]; cyclo[glutaryl-Arg-Arg-Lys]-Arg 4-amidinobenzylamide [Van Lam van 2019]; cyclo[glutaryl-Arg-Arg-Lys]-Lys 4-amidinobenzylamide [Van Lam van 2019]; cyclo[succinyl-Phe-2-Nal-Arg-Arg-Arg-Arg-Arg-Lys]-Arg 4-amidinobenzylamide [Van Lam van 2019]; cyclo[succinyl-Phe-2-Nal-Arg-Arg-Arg-Arg-Arg-Lys]-Lys 4-amidinobenzylamide [Van Lam van 2019]; cyclo[succinyl-Phe-2-Nal-Arg-Arg-Arg-Arg-Lys]-Arg 4-amidinobenzylamide [Van Lam van 2019]; cyclo[succinyl-Phe-2-Nal-Arg-Arg-Arg-Arg-Lys]-Lys 4-amidinobenzylamide [Van Lam van 2019]; cyclo[succinyl-Phe-2-Nal-Arg-Arg-Arg-Lys]-Arg 4-amidinobenzylamide [Van Lam van 2019]; cyclo[succinyl-Phe-2-Nal-Arg-Arg-Arg-Lys]-Lys 4-amidinobenzylamide [Van Lam van 2019]; Lys-Arg-Arg-Tle-Lys 4-amidinobenzylamide (Lys1-Lys5 4-[4-(2-amino-2-oxoethyl)piperazin-1-yl]butanamide bridged) [Van Lam van 2019]; Lys-Arg-Arg-Tle-Lys 4-amidinobenzylamide (Lys1-Lys5 N1-[[4-(2-amino-2-oxoethyl)phenyl]methyl]butanediamide bridged) [Van Lam van 2019]; Lys-Arg-Arg-Tle-Lys 4-amidinobenzylamide (Lys1-Lys5 N1-[[4-(2-amino-2-oxoethyl)phenyl]methyl]pentanediamide bridged) [Van Lam van 2019]; development of specific inhibitors of furin, synthesis of several truncated analogues of the bicyclic sunflower trypsin inhibitor (SFTI-1), or of compounds by various head-to-tail, head-to-side chain, and side-chain-to-tail cyclizations within multibasic octapeptides, or of several cationic cyclized peptides with cell-penetrating properties, overview. Inhibitory potency of these compounds is determined in enzyme kinetic assays with furin. Inhibitor docking study, crystal structure determination, and structure-function analysis. Modeling of furin in complex with inhibitors N2-(1,3-thiazol-2-yl)-L-arginyl-N-[(1S)-2-amino-2-oxo-1-(4-[[4-(trifluoromethyl)benzyl]oxy]phenyl)ethyl]-L-lysinamide, diphenyl (1-[[(benzyloxy)carbonyl]amino]-3-carbamimidamidopropyl)phosphonate, diphenyl (1-[[(benzyloxy)carbonyl]amino]-4-carbamimidamidobutyl)phosphonate, and diphenyl [2-(4-aminophenyl)-1-[[(benzyloxy)carbonyl]amino]ethyl]phosphonate. Inhibition of respiratory syncytial virus propagation in A549 cells [Van Lam van 2019]
Inhibitors (-) in Homo sapiens: 3-guanidinomethyl-phenylacetyl-Arg-Val-Arg-(4-amidomethyl)-benzamidine (MI-52, a substrate-analogous, noncovalent inhibitor. The furin-MI-52 complex is highly stable) [Dahms 2016]; no inhibition of human furin by DFP, 4-(2-aminoethyl)benzensulfonylfluorid (AEBSF), and PMSF [Dahms 2016]
Ki in Homo sapiens: 0.0007 mM for proPC1/3 39-62 NHYLF KHKSHPRRSALAITKR (pH7.0, 25°C) [Basak 2003]; 0.0009 mM for profurin 39-62 DYYHFWHRGVKRSLSPHRPRHSR (pH 7.0, 25°C) [Basak 2003]; 0.0012 mM for proPC1/3 39-62/A NAYLF KAKSAPRRSRRSALAITKR (pH 7.0, 25°C) [Basak 2003]; 0.0023 mM for proPC1/3 50-62 RRSRR SALHITKR (pH 7.0, 25°C) [Basak 2003]; 0.0028 mM for profurin 48-62 VTKRSLSPHRPRHSR (pH 7.0, 25°C) [Basak 2003]; 0.0048 mM for proPC1/3 50-83 RRSRRSALHITKRLSDDDRVTWAEQQYEKERSKR (pH 7.0, 25°C) [Basak 2003]; 0.013 mM for proPC1/3 55-62/A SALAITKR (pH 7.0, 25°C) [Basak 2003]; 0.0154 mM for proPC1/3 39-62 NHYLF KHKSHPRRSALAITKR (pH 7.0, 25°C) [Basak 2003]; 0.023 mM for profurin 54-62 SPHRPRHSR (pH 7.0, 25°C) [Basak 2003]; 0.0316 mM for proPC1/3 55-62 SALHITKR (pH 7.0, 25°C) [Basak 2003]; 0.0475 mM for proPC1/3 74-83 QQYEKERSKR (pH 7.0, 25°C, competitive inhibition) [Basak 2003]; 0.0000000538 mM for human proteinase inhibitor 8 (pH 7.5, 37°C) [Dahlen 1998]; 0.000261 mM for SAAS-(235-244) (pH 7.4, 37°C) [Basak 2001]; 0.00128 mM for SAAS-(235-246)P1'A (pH 7.4, 37°) [Basak 2001]; 0.0044 mM for SAAS-(235-246)P2'A (pH 7.4, 37°C) [Basak 2001]; 0.0193 mM for PenLen (rSAAS-(221-246)) (pH 7.4, 37°C) [Basak 2001]; 0.0394 mM for SAAS-(235-246) (pH 7.4, 37°C) [Basak 2001]; 0.092 mM for SAAS-(235-246)P3A (pH 7.4, 37°C) [Basak 2001]; 0.0000013 mM for (D-Arg)9-amide [Kacprzak 2004]; Ki-values of alpha1-antitrypsin and alpha1-antichymotrypsin mutants obtained by incorporation of furin recognition sequences within the reactive site loop of the molecule and modifying the P7-P1 region of the reactive site loop [Dufour 2005]; 0.000023 mM for TPRARRRKKRT [Shiryaev 2007]; 0.00003 mM for TPRARRRKKRI [Shiryaev 2007]; 0.000033 mM for TPQRARRRKKRT [Shiryaev 2007]; 0.000034 mM for TPQRARRRKKRW [Shiryaev 2007]; 0.000038 mM for TPQRARRRKKRF [Shiryaev 2007]; 0.000047 mM for TPQRARRRKKRY [Shiryaev 2007]; 0.000057 mM for TPRARRRKKRG [Shiryaev 2007]; 0.00104 mM for 3,3'-((2,3-dihydro-1H-inden-5-yl)methylene)bis(4-hydroxy-2H-chromen-2-one) (with CPA95 as substrate) [Komiyama 2009]; 0.0033 mM for 3,3',3'',3'''-(1,4-phenylenebis(methanetriyl))tetrakis(4-hydroxy-2H-chromen-2-one) (with CPA95 as substrate) [Komiyama 2009]; 0.00605 mM for 3,3'-(benzo[d][1,3]dioxol-5-ylmethylene)bis(4-hydroxy-2H-chromen-2-one) (with Ac-Arg-Val-Arg-Arg-4-nitroanilide as substrate) [Komiyama 2009]; 0.0118 mM for N''-[(1E)-[2-[(4-chlorobenzyl)oxy]phenyl]methylidene]carbonohydrazonic diamide (with Ac-Arg-Val-Arg-Arg-4-nitroanilide as substrate) [Komiyama 2009]
Ki in Homo sapiens: 0.012 mM for 2-(11-hydroxy-3-oxo-3H-dibenzo[c,h]xanthen-7-yl)benzoic acid (with CPA95 as substrate/with N-tert-butoxycarbonyl-Arg-Val-Arg-Arg-methylcoumarin amide as substrate) [Komiyama 2009]; 0.0188 mM for 3,3'-methylenebis(4-hydroxy-2H-chromen-2-one) (with CPA95 as substrate) [Komiyama 2009]; 0.0208 mM for 3,3'-((4-isopropoxyphenyl)methylene)bis(4-hydroxy-2H-chromen-2-one) (with Ac-Arg-Val-Arg-Arg-4-nitroanilide as substrate) [Komiyama 2009]; 0.022 mM for 3,3'-((3,4,5-trimethoxyphenyl)methylene)bis(4-hydroxy-2H-chromen-2-one) (with Ac-Arg-Val-Arg-Arg-4-nitroanilide as substrate) [Komiyama 2009]; 0.0783 mM for 3,3'-((2-chlorophenyl)methylene)bis(4-hydroxy-2H-chromen-2-one) (with Ac-Arg-Val-Arg-Arg-4-nitroanilide as substrate) [Komiyama 2009]; 0.1452 mM for methyl 4-(bis(4-hydroxy-2-oxo-2H-chromen-3-yl)methyl)benzoate (with Ac-Arg-Val-Arg-Arg-4-nitroanilide as substrate) [Komiyama 2009]; 0.1851 mM for 3,3'-((2-bromophenyl)methylene)bis(4-hydroxy-2H-chromen-2-one) (with Ac-Arg-Val-Arg-Arg-4-nitroanilide as substrate) [Komiyama 2009]; 1.3 mM for 4-hydroxy-3-oxo-1-phenylbutylcoumarin (with Ac-Arg-Val-Arg-Arg-4-nitroanilide as substrate) [Komiyama 2009]; 2 mM for 3-(alpha-acetonyl-benzyl)-4-(hydroxycoumarin) (with Ac-Arg-Val-Arg-Arg-4-nitroanilide as substrate) [Komiyama 2009]; 7.3 mM for 4-Hydroxycoumarin (with Ac-Arg-Val-Arg-Arg-4-nitroanilide as substrate) [Komiyama 2009]; inhibition kinetics [Basak 2010]; 0.000156 mM for hfurin25-107 (pH 7.4, 37°C, versus N-benzyloxycarbonyl-RVRR-4-methylcoumarin 7-amide) [Basak 2010]; 0.00000081 mM for N2-(phenylacetyl)-L-arginyl-L-valyl-N-(4-carbamimidoylbenzyl)-L-argininamide (pH 7.0, temperature not specified in the publication) [Becker 2010]; 0.000001 mM for N2-acetyl-L-arginyl-L-valyl-N-(4-carbamimidoylbenzyl)-L-argininamide (pH 7.0, temperature not specified in the publication) [Becker 2010]; 0.0000016 mM for N2-decanoyl-L-arginyl-L-valyl-N-(4-carbamimidoylbenzyl)-L-argininamide (pH 7.0, temperature not specified in the publication) [Becker 2010]; 0.0000033 mM for N2-decanoyl-L-arginyl-L-valyl-N-(4-carbamimidoylbenzyl)-L-lysinamide (pH 7.0, temperature not specified in the publication) [Becker 2010]; 0.000053 mM for N2-(phenylacetyl)-L-arginyl-L-valyl-N-[(1-carbamimidoylpiperidin-4-yl)methyl]-L-argininamide (pH 7.0, temperature not specified in the publication) [Becker 2010]; 0.000063 mM for N2-(phenylacetyl)-L-arginyl-L-valyl-N-(3-carbamimidamidopropyl)-L-argininamide (pH 7.0, temperature not specified in the publication) [Becker 2010]
Ki in Homo sapiens: 0.000078 mM for N2-(phenylacetyl)-L-arginyl-L-valyl-N-(4-carbamimidamidobutyl)-L-argininamide (pH 7.0, temperature not specified in the publication) [Becker 2010]; 0.000553 mM for N2-(phenylacetyl)-L-arginyl-L-valyl-N-(5-aminopentyl)-L-argininamide (pH 7.0, temperature not specified in the publication) [Becker 2010]; 0.000627 mM for N2-(phenylacetyl)-L-arginyl-L-valyl-N-[4-(aminomethyl)benzyl]-L-argininamide (pH 7.0, temperature not specified in the publication) [Becker 2010]; 0.00107 mM for N2-(phenylacetyl)-L-arginyl-L-valyl-N-(5-carbamimidamidopentyl)-L-argininamide (pH 7.0, temperature not specified in the publication) [Becker 2010]; 0.00132 mM for N2-(phenylacetyl)-L-arginyl-L-valyl-N-[3-(aminomethyl)benzyl]-L-argininamide (pH 7.0, temperature not specified in the publication) [Becker 2010]; 0.00143 mM for N2-(phenylacetyl)-L-arginyl-L-valyl-N-[4-(carbamimidamidomethyl)benzyl]-L-argininamide (pH 7.0, temperature not specified in the publication) [Becker 2010]; 0.00273 mM for N2-(phenylacetyl)-L-arginyl-L-valyl-N-[3-(carbamimidamidomethyl)benzyl]-L-argininamide (pH 7.0, temperature not specified in the publication) [Becker 2010]; 0.00302 mM for N2-(phenylacetyl)-L-arginyl-L-valyl-N-(3-aminopropyl)-L-argininamide (pH 7.0, temperature not specified in the publication) [Becker 2010]; 0.00749 mM for N2-(phenylacetyl)-L-arginyl-L-valyl-N-(4-aminobutyl)-L-argininamide (pH 7.0, temperature not specified in the publication) [Becker 2010]; 0.00971 mM for N2-(phenylacetyl)-L-arginyl-L-valyl-N-(piperidin-4-ylmethyl)-L-argininamide (pH 7.0, temperature not specified in the publication) [Becker 2010]; 0.00046 mM for N-[3,5-bis[(1E)-1-(2-carbamimidoylhydrazinylidene)ethyl]phenyl]-4-carbamimidamidobutanamide (pH 7.0,22°C) [Sielaff 2011]; 0.00058 mM for N-[3,5-bis[(1E)-1-(2-carbamimidoylhydrazinylidene)ethyl]phenyl]-2-[3-[(1E)-1-(2-carbamimidoylhydrazinylidene)ethyl]-5-[(1Z)-1-(2-carbamimidoylhydrazinylidene)ethyl]phenoxy]acetamide (pH 7.0,22°C) [Sielaff 2011]; 0.00104 mM for N-[3,5-bis[(1E)-1-(2-carbamimidoylhydrazinylidene)ethyl]phenyl]-5-carbamimidamidopentanamide (pH 7.0,22°C) [Sielaff 2011]; 0.00113 mM for N-[3,5-bis[(1E)-1-(2-carbamimidoylhydrazinylidene)ethyl]phenyl]-N'-[3-[(1E)-1-(2-carbamimidoylhydrazinylidene)ethyl]-5-[(1Z)-1-(2-carbamimidoylhydrazinylidene)ethyl]phenyl]propanediamide (pH 7.0,22°C) [Sielaff 2011]; 0.0000000000224 mM for 4-aminomethyl-phenylacetyl-Arg-Tle-Arg-4-aminomethyl-benzamidine (pH and temperature not specified in the publication) [Dahms 2018]
Ki in Homo sapiens: 0.0000000000337 mM for Arg-Arg-Arg-Val-Arg-4-aminomethyl-benzamidine (pH and temperature not specified in the publication) [Dahms 2018]; 0.00000081 mM for phenylacetyl-Arg-Val-Arg-4-aminomethyl-benzamidine (pH and temperature not specified in the publication) [Dahms 2018]; 0.000238 mM for phenylacetyl-Cit-Arg-Val-Arg-4-aminomethyl-benzamidine (pH and temperature not specified in the publication) [Dahms 2018]; 0.0024 mM for acetyl-Val-Arg-4-aminomethyl-benzamidine (pH and temperature not specified in the publication) [Dahms 2018]; Ki values of the inhibitors with inhibition constants above 0.1 nM are determined by fitting of the data to the equation for classical reversible competitive inhibition [Hardes 2017]; 0.0000000062 mM for D-Arg-Arg-Val-Arg 4-amidinobenzylamide (pH 7.0, 22°C) [Hardes 2017]; 0.0000000119 mM for Arg-Arg-Val-Arg 4-amidinobenzylamide (pH 7.0, 22°C) [Hardes 2017]; 0.0000000138 mM for Nalpha(carbamidoyl)Arg-Arg-Val-Arg 4-amidinobenzylamide (pH 7.0, 22°C) [Hardes 2017]; 0.0000000283 mM for N2-phenylacetyl-Arg-Ala-Arg-Val-Arg 4-amidinobenzylamide (pH 7.0, 22°C) [Hardes 2017]; 0.0000000337 mM for N2-phenylacetyl-Arg-Arg-Arg-Val-Arg 4-amidinobenzylamide (pH 7.0, 22°C) [Hardes 2017]; 0.0000000378 mM for D-Arg-D-Arg-D-Arg-D-Arg-Arg-Val-Arg 4-amidinobenzylamide (pH 7.0, 22°C) [Hardes 2017]; 0.0000000459 mM for N2-(5-(guanidino)valeroyl)-Val-Arg 4-amidinobenzylamide (pH 7.0, 22°C) [Hardes 2017]; 0.0000000491 mM for N2-phenylacetyl-Arg-Arg-Val-Arg 4-amidinobenzylamide (pH 7.0, 22°C) [Hardes 2017]; 0.000000051 mM for N2-phenylacetyl-Ala-Arg-Arg-Val-Arg 4-amidinobenzylamide (pH 7.0, 22°C) [Hardes 2017]; 0.0000000563 mM for N2-phenylacetyl-Arg-Val-Arg 4-amidinobenzylamide (pH 7.0, 22°C) [Hardes 2017]; 0.0000000754 mM for Arg-Arg-Arg-Val-Arg 4-amidinobenzylamide (pH 7.0, 22°C) [Hardes 2017]; 0.0000000786 mM for N2-acetyl-D-Leu-Leu-Leu-Leu-Arg-Val-Lys 4-amidinobenzylamide (pH 7.0, 22°C) [Hardes 2017]; 0.0000000943 mM for D-Arg-Arg-Arg-Val-Arg 4-amidinobenzylamide (pH 7.0, 22°C) [Hardes 2017]; 0.000000108 mM for D-Arg-D-Arg-Arg-Val-Arg 4-amidinobenzylamide (pH 7.0, 22°C) [Hardes 2017]; 0.00000011 mM for D-Arg-D-Arg-D-Arg-Arg-Val-Arg 4-amidinobenzylamide (pH 7.0, 22°C) [Hardes 2017]; 0.000000164 mM for N2-acetyl-Leu-Leu-Leu-Leu-Arg-Val-Lys 4-amidinobenzylamide (pH 7.0, 22°C) [Hardes 2017]; 0.000000193 mM for N2(carbamidoyl)Arg-Ala-Arg-Val-Arg 4-amidinobenzylamide (pH 7.0, 22°C) [Hardes 2017]; 0.000000449 mM for N2(carbamidoyl)Arg-Arg-Arg-Val-Arg 4-amidinobenzylamide (pH 7.0, 22°C) [Hardes 2017]
Ki in Homo sapiens: 0.000000491 mM for D-Arg-Arg-Tle-Arg 4-amidinobenzylamide (pH 7.0, 22°C) [Hardes 2017]; 0.00000126 mM for N2-(5-aminopentanoyl)-Val-Arg 4-amidinobenzylamide (pH 7.0, 22°C) [Hardes 2017]; 0.0000025 mM for 3-guanidinomethylphenylacetyl-Val-Arg 4-amidinobenzylamide (pH 7.0, 22°C) [Hardes 2017]; 0.0000267 mM for N2-(5-guanidinopentanoly)-Val-Arg 4-amidinobenzylamide (pH 7.0, 22°C) [Hardes 2017]; 0.0000378 mM for N2-acetyl-Leu-Leu-Leu-Leu-Arg-Val-Arg 4-amidinobenzylamide (pH 7.0, 22°C) [Hardes 2017]; 0.0000385 mM for N2-(5-aminopentanoyl)-Val-Arg 4-amidinobenzylamide (pH 7.0, 22°C) [Hardes 2017]; 0.0000482 mM for N2-acetyl-Leu-Leu-Leu-Leu-Arg-Tle-Lys 4-amidinobenzylamide (pH 7.0, 22°C) [Hardes 2017]; 0.000164 mM for N2-acetyl-Leu-Leu-Leu-Leu-Arg-Tle-Arg 4-amidinobenzylamide (pH 7.0, 22°C) [Hardes 2017]; 0.0002693 mM for N2-(3-aminomethyl-phenylacetyl)-Val-Arg 4-amidinobenzylamide (pH 7.0, 22°C) [Hardes 2017]; 0.0000000337 mM for Arg-Arg-Arg-Val-Arg-4-amidinobenzylamide (pH and temperature not specified in the publication) [Van Lam van 2019]; 0.0000000538 mM for cyclo[succinyl-Phe-2-Nal-Arg-Arg-Arg-Arg-Lys]-Arg 4-amidinobenzylamide (pH and temperature not specified in the publication) [Van Lam van 2019]; 0.000000136 mM for cyclo[succinyl-Phe-2-Nal-Arg-Arg-Arg-Arg-Lys]-Lys 4-amidinobenzylamide (pH and temperature not specified in the publication) [Van Lam van 2019]; 0.000000146 mM for cyclo[succinyl-Phe-2-Nal-Arg-Arg-Arg-Arg-Arg-Lys]-Arg 4-amidinobenzylamide (pH and temperature not specified in the publication) [Van Lam van 2019]; 0.000000154 mM for cyclo[succinyl-Phe-2-Nal-Arg-Arg-Arg-Arg-Arg-Lys]-Lys 4-amidinobenzylamide (pH and temperature not specified in the publication) [Van Lam van 2019]; 0.000000378 mM for cyclo[succinyl-Phe-2-Nal-Arg-Arg-Arg-Lys]-Arg 4-amidinobenzylamide (pH and temperature not specified in the publication) [Van Lam van 2019]; 0.000000491 mM for Lys-Arg-Arg-Tle-Lys 4-amidinobenzylamide (Lys1-Lys5 4-[4-(2-amino-2-oxoethyl)piperazin-1-yl]butanamide bridged) (pH and temperature not specified in the publication) [Van Lam van 2019]; 0.000000618 mM for cyclo[succinyl-Phe-2-Nal-Arg-Arg-Arg-Lys]-Lys 4-amidinobenzylamide (pH and temperature not specified in the publication) [Van Lam van 2019]; 0.00000068 mM for cyclo[glutaryl-Arg-Arg-Arg-Lys]-Arg 4-amidinobenzylamide (pH and temperature not specified in the publication) [Van Lam van 2019]; 0.00000099 mM for (1S,14S,17S,20S,23S,26S,33r)-26-amino-N-(4-carbamimidoylbenzyl)-20,23-bis(3-guanidinopropyl)-17-neopentyl-4,8,16,19,22,25,32-heptaoxo-3,9,15,18,21,24,31-heptaazabicyclo[31.2.2]heptatriacontane-14-carboxamide (pH and temperature not specified in the publication) [Van Lam van 2019]
Ki in Homo sapiens: 0.00000105 mM for cyclo[glutaryl-Arg-Arg-Lys]-Lys 4-amidinobenzylamide (pH and temperature not specified in the publication) [Van Lam van 2019]; 0.00000117 mM for Lys-Arg-Arg-Tle-Lys 4-amidinobenzylamide (Lys1-Lys5 N1-[[4-(2-amino-2-oxoethyl)phenyl]methyl]pentanediamide bridged) (pH and temperature not specified in the publication) [Van Lam van 2019]; 0.00000504 mM for Lys-Arg-Arg-Tle-Lys 4-amidinobenzylamide (Lys1-Lys5 N1-[[4-(2-amino-2-oxoethyl)phenyl]methyl]butanediamide bridged) (pH and temperature not specified in the publication) [Van Lam van 2019]; 0.000006 mM for Arg-Arg-Arg-Arg-Arg-Arg-Arg-Arg (pH and temperature not specified in the publication) [Van Lam van 2019]; 0.0000093 mM for Arg-Arg-Arg-Arg-Arg-Arg-Arg-Arg-Arg-Arg (pH and temperature not specified in the publication) [Van Lam van 2019]; 0.0000094 mM for Arg-Arg-Arg-Arg-Arg-Arg (pH and temperature not specified in the publication) [Van Lam van 2019]; 0.0000107 mM for Ac-RRRRRRRVR 4-amidinobenzylamide (pH and temperature not specified in the publication) [Van Lam van 2019]; 0.000011 mM for Ac-YGRKKRRQRRRVR 4-amidinobenzylamide (pH and temperature not specified in the publication) [Van Lam van 2019]; 0.000019 mM for Ac-Ac-RQIKIWFQNRRMKWKKRVR 4-amidinobenzylamide (pH and temperature not specified in the publication) [Van Lam van 2019]; 0.0000227 mM for cyclo[(Arg)8] (pH and temperature not specified in the publication) [Van Lam van 2019]; 0.0000228 mM for Ac-AGYLLGKINLKALAALAKKILRVR 4-amidinobenzylamide (pH and temperature not specified in the publication) [Van Lam van 2019]; 0.0000278 mM for cyclo[(Arg)10] (pH and temperature not specified in the publication) [Van Lam van 2019]; 0.0001104 mM for cyclo[(Arg)6] (pH and temperature not specified in the publication) [Van Lam van 2019]; 0.000504 mM for cyclo[glutaryl-Arg-Arg-Lys]-Arg 4-amidinobenzylamide (pH and temperature not specified in the publication) [Van Lam van 2019]
IC50 in Homo sapiens: 0.0051 mM for Cu(4'-[4-methoxyphenyl]-2,2':6',2''-terpyridine)Cl2 (IC50: 0.0051 mM, irreversible, competitive with substrate tert-butyloxycarbonyl-Arg-Val-Arg-Arg-4-methylcoumaryl-7-amide) [Podsiadlo 2004]; 0.0069 mM for [Cu(2,2':6,2''-terpyridine)Cl2] (OCl4) (IC50: 0.0069 mM, irreversible, competitive with substrate tert-butyloxycarbonyl-Arg-Val-Arg-Arg-4-methylcoumaryl-7-amide) [Podsiadlo 2004]; 0.0072 mM for Cu(4'-hydroxo-2,2':6',2''-terpyridine)Cl2 (IC50: 0.0072 mM, irreversible, competitive with substrate tert-butyloxycarbonyl-Arg-Val-Arg-Arg-4-methylcoumaryl-7-amide) [Podsiadlo 2004]; 0.0077 mM for Cu(2,2':6,2''-terpyridine)Cl2 (IC50: 0.0077 mM, irreversible, competitive with substrate tert-butyloxycarbonyl-Arg-Val-Arg-Arg-4-methylcoumaryl-7-amide) [Podsiadlo 2004]; 0.009 mM for Zn(4'-[4-methoxyphenyl]-2,2':6',2''-terpyridine)Cl2 (IC50: 0.009 mM, irreversible, competitive with substrate tert-butyloxycarbonyl-Arg-Val-Arg-Arg-4-methylcoumaryl-7-amide) [Podsiadlo 2004]; 0.009 mM for Zn(4'-[p-tolyl]-2,2':6',2''-terpyridine)Cl2 (IC50: 0.009 mM, irreversible, competitive with substrate tert-butyloxycarbonyl-Arg-Val-Arg-Arg-4-methylcoumaryl-7-amide) [Podsiadlo 2004]; 0.014 mM for Cu2+ (IC50: 0.014 mM) [Podsiadlo 2004]; 0.014 mM for Cu(4,4''-dimethyl-4'-[p-tolyl]-2,2':6',2''-terpyridine)Cl2 (IC50: 0.014 mM, irreversible, competitive with substrate tert-butyloxycarbonyl-Arg-Val-Arg-Arg-4-methylcoumaryl-7-amide) [Podsiadlo 2004]; 0.021 mM for Zn2+ (IC50: 0.021 mM, irreversible, competitive with substrate tert-butyloxycarbonyl-Arg-Val-Arg-Arg-4-methylcoumaryl-7-amide) [Podsiadlo 2004]; 0.038 mM for Cu(di-[2-picolyl]amine)Cl2 (IC50: 0.038 mM, irreversible, competitive with substrate tert-butyloxycarbonyl-Arg-Val-Arg-Arg-4-methylcoumaryl-7-amide) [Podsiadlo 2004]; 0.0037 mM for (D-Arg)9-amide (protects RAW264.7 cells against anthrax toxemia with an IC50 of 0.0037 mM) [Kacprzak 2004]; 0.004 mM for 3,3'-((2,3-dihydro-1H-inden-5-yl)methylene)bis(4-hydroxy-2H-chromen-2-one) (with CPA95 as substrate) [Komiyama 2009]; 0.007 mM for 2-(11-hydroxy-3-oxo-3H-dibenzo[c,h]xanthen-7-yl)benzoic acid (with CPA95 as substrate/with N-tert-butoxycarbonyl-Arg-Val-Arg-Arg-methylcoumarin amide as substrate) [Komiyama 2009]; 0.011 mM for N-(thiazol-2-yl)-4-(5-((2,4,6-trioxotetrahydropyrimidin-5(6H)-ylidene)methyl)furan-2-yl)benzenesulfonamide (with N-tert-butoxycarbonyl-Arg-Val-Arg-Arg-methylcoumarin amide as substrate) [Komiyama 2009]; 0.02 mM for 3,3'-methylenebis(4-hydroxy-2H-chromen-2-one) (with CPA95 as substrate) [Komiyama 2009]
IC50 in Homo sapiens: 0.025 mM for 3'-oxo-6a,14a-dihydro-3'H-spiro[dibenzo[c,h]xanthene-7,1'-isobenzofuran]-3,11-diyl diacetate (with CPA95 as substrate) [Komiyama 2009]; 0.028 mM for 6-oxo-6H-benzo[c]chromen-3-yl 2-chlorobenzoate (with N-tert-butoxycarbonyl-Arg-Val-Arg-Arg-methylcoumarin amide as substrate) [Komiyama 2009]; 0.051 mM for 3-allyl-1-methyl-1,2,3,4-tetrahydroisoquinoline (with N-tert-butoxycarbonyl-Arg-Val-Arg-Arg-methylcoumarin amide as substrate) [Komiyama 2009]; 0.055 mM for 3,3',3'',3'''-(1,4-phenylenebis(methanetriyl))tetrakis(4-hydroxy-2H-chromen-2-one) (with CPA95 as substrate) [Komiyama 2009]; 0.084 mM for (N'Z,N''Z)-4,4'-oxybis(N'-(2-hydroxybenzylidene)benzenesulfonohydrazide) (with N-tert-butoxycarbonyl-Arg-Val-Arg-Arg-methylcoumarin amide as substrate) [Komiyama 2009]; 0.102 mM for (E)-N-((E)-5-(2-chloro-5-nitrobenzylidene)-4-oxothiazolidin-2-ylidene)-4-methylbenzenesulfonamide (with N-tert-butoxycarbonyl-Arg-Val-Arg-Arg-methylcoumarin amide as substrate) [Komiyama 2009]; 0.137 mM for 3-hydroxy-5-(4-methoxyphenyl)-2-(4-phenoxy-3-sulfophenyl)-3H-pyrazol-2-ium (with N-tert-butoxycarbonyl-Arg-Val-Arg-Arg-methylcoumarin amide as substrate) [Komiyama 2009]; 0.159 mM for N-(benzo[d][1,3]dioxol-5-yl)-1,2,3,4-tetrahydroacridin-9-amine (with N-tert-butoxycarbonyl-Arg-Val-Arg-Arg-methylcoumarin amide as substrate) [Komiyama 2009]; 0.0000105 mM for 4,7-dibenzyl-1,2,9,10-tetradehydro-3,4,5,6,7,8-hexahydro-4,7-benzodiazacyclododecine [Basak 2009]; 0.0000142 mM for 4,10-bis[(4-methylphenyl)sulfonyl]-1,2,12,13-tetradehydro-3,4,10,11-tetrahydro-5,9-(metheno)-4,10-benzodiazacyclopentadecine [Basak 2009]; 0.00004 mM for furin-Eda peptide acyclic (versus substrate N-benzyloxy-RVRR-4-methylcoumarin 7-amide) [Basak 2009]; 0.00004 mM for furin-Eda peptide acyclic (versus substrate N-benzyloxy-RVRR-4-methylcoumarin 7-amide, pH not specified in the publication, temperature not specified in the publication) [Basak 2009]; 0.00016 mM for 8,11,22,25-tetrabenzyl-5,6,13,14,19,20,27,28-octadehydro-7,8,9,10,11,12,21,22,23,24,25,26-dodecahydrodibenzo[h,t][1,4,13,16]tetraazacyclotetracosine [Basak 2009]; 0.000192 mM for 8,11,22,25-tetrabenzyl-5,6,13,14,19,20,27,28-octadehydro-7,8,9,10,11,12,21,22,23,24,25,26-dodecahydrodibenzo[h,t][1,4,13,16]tetraazacyclotetracosine [Basak 2009]; 0.000193 mM for furin-Eda peptide cyclic (versus substrate fluorogenic peptide derived from hSARS-CoV spike protein) [Basak 2009]; 0.000193 mM for furin-Eda peptide acyclic (versus substrate fluorogenic peptide derived from hSARS-CoV spike protein, pH not specified in the publication, temperature not specified in the publication) [Basak 2009]
KM in Homo sapiens: 0.0015 mM for Acetyl-Arg-Pro-Lys-Arg-4-methylcoumarin 7-amide [Jean 1995a]; 0.005 mM for Acetyl-Arg-Ser-Lys-Arg-4-methylcoumarin 7-amide [Jean 1995a]; 0.0071 mM for Acetyl-Tyr-Glu-Lys-Glu-Arg-Ser-Lys-Arg-4-methylcoumarin 7-amide [Jean 1995a]; 0.008 mM for Acetyl-Arg-Lys-Lys-Arg-4-methylcoumarin 7-amide [Jean 1995a]; 0.016 mM for Acetyl-Arg-Glu-Lys-Arg-4-methylcoumarin 7-amide [Jean 1995a]; 0.028 mM for Acetyl-Orn-Ser-Lys-Arg-4-methylcoumarin 7-amide [Jean 1995a]; 0.106 mM for Acetyl-Lys-Ser-Lys-Arg-4-methylcoumarin 7-amide [Jean 1995a]; 0.345 mM for Acetyl-Arg-Phe-Ala-Arg-4-methylcoumarin 7-amide [Jean 1995a]; 0.0059 mM for Glu-Arg-Thr-Lys-Arg-(7-methylcoumarin-4-yl)acetate [Jean 1995b]; 0.03 mM for (2-Aminobenzoyl)-Lys-Glu-Arg-Ser-Lys-Arg-Ser-Ala-Leu-Arg-Asp-(3-nitro)Tyr-Ala [Jean 1995b]; 0.0032 mM for Pyr-Arg-Thr-Lys-Arg-4-methylcoumaryl-7-amide (pH 7.5, 37°C) [Dahlen 1998]; 0.0006 mM for AcRYRFKR-4-methylcoumarin-7-amide (pH 7.0, 37°C) [Krysan 1999]; 0.0008 mM for AcRYKR-4-methylcoumarin-7-amide (pH 7.0, 37°C) [Krysan 1999]; 0.0009 mM for AcRARYKR-4-methylcoumarin-7-amide (pH 7.0, 37°C) [Krysan 1999]; 0.001 mM for acetyl-norleucineYKR-7-amido-4-methylcoumarin (pH 7.0, 37°C) [Krysan 1999]; 0.019 mM for Boc-RVRR-4-methylcoumarin-7-amide (pH 7.0, 37°C) [Krysan 1999]; 0.005 mM for pGlu-Arg-Thr-Lys-Arg-4-methylcoumaryl-7-amide [Kacprzak 2004]; upon increase of the pH from 6.0 to 9.0, KM-decreases linearly up to pH 7.5 and then remains constant [Dufour 2005]; 0.0123 mM for Ac-Arg-Val-Arg-Arg-4-nitroanilide [Komiyama 2009]; 0.00007 mM for hBMP-2 precursor protein (first cleavage site, pH 7.0, 37°C) [Izidoro 2009]; 0.0001 mM for pro-hTGF-beta2 protein (pH 7.0, 37°C) [Izidoro 2009]; 0.0001 mM for pro-hTGF-best1 protein (pH 7.0, 37°C) [Izidoro 2009]; 0.00011 mM for pro-MT-MMP 11 protein (pH 7.0, 37°C) [Izidoro 2009]; 0.00011 mM for pro-MT-MMP 3 protein (pH 7.0, 37°C) [Izidoro 2009]; 0.00014 mM for pro-hTGF-beta3 protein (pH 7.0, 37°C) [Izidoro 2009]; 0.00015 mM for pro-MT-MMP 1 protein (pH 7.0, 37°C) [Izidoro 2009]; 0.0002 mM for pro-hADAM-15 protein (pH 7.0, 37°C) [Izidoro 2009]; 0.00037 mM for pro-MT-MMP 6 protein (pH 7.0, 37°C) [Izidoro 2009]; 0.0004 mM for pro-hADAM-TS 6 protein (pH 7.0, 37°C) [Izidoro 2009]; 0.00045 mM for pro-MT-MMP 4 protein (pH 7.0, 37°C) [Izidoro 2009]; 0.00055 mM for pro-hADAM-TS 4 protein (pH 7.0, 37°C) [Izidoro 2009]; 0.00064 mM for proaerolysin (pH 7.0, 37°C) [Izidoro 2009]; 0.0013 mM for hBMP-2 precursor protein (second cleavage site, pH 7.0, 37°C) [Izidoro 2009]
KM in Homo sapiens: 0.0014 mM for hBMP-4 precursor protein (second cleavage site, pH 7.0, 37°C) [Izidoro 2009]; 0.0015 mM for hBMP-4 precursor protein (first cleavage site, pH 7.0, 37°C) [Izidoro 2009]; 0.00194 mM for acetyl-RVRR-4-methylcoumarin 7-amide (pH 7.0, 37°C) [Izidoro 2009]; 0.0022 mM for pro-hTGF-beta4 protein (pH 7.0, 37°C) [Izidoro 2009]; 0.0026 mM for Shiga toxin (pH 7.0, 37°C) [Izidoro 2009]; 0.0067 mM for pro-hADAMTS-23 protein (pH 7.0, 37°C) [Izidoro 2009]; 0.0091 mM for pro-hADAMTS-17 protein (pH 7.0, 37°C) [Izidoro 2009]; 0.0118 mM for Pseudomonas toxin (pH 7.0, 37°C) [Izidoro 2009]; 0.00005 mM for Abz-KIRRRRDVVDQ-N-(2,4-dinitrophenyl)ethylenediamine (pH 7.0, 37°C, presence of Mg2+) [Izidoro 2010]; 0.00007 mM for Abz-SRRHKRFAGVQ-N-(2,4-dinitrophenyl)ethylenediamine (pH 7.0, 37°C, absence of Mg2+) [Izidoro 2010]; 0.00007 mM for Abz-SRRHKRFAGVQ-N-(2,4-dinitrophenyl)ethylenediamine (pH 7.0, 37°C, presence of Mg2+) [Izidoro 2010]; 0.0001 mM for Abz-KIRRRRDVVDQ-N-(2,4-dinitrophenyl)ethylenediamine (pH 7.0, 37°C, absence of Mg2+) [Izidoro 2010]; 0.0001 mM for Abz-RERRRKKRGLFGQ-N-(2,4-dinitrophenyl)ethylenediamine (pH 7.0, 37°C, absence of Mg2+) [Izidoro 2010]; 0.0001 mM for Abz-RERRRKKRGLFGQ-N-(2,4-dinitrophenyl)ethylenediamine (pH 7.0, 37°C, presence of Mg2+) [Izidoro 2010]; 0.00014 mM for Abz-SRRKRRSASTQ-N-(2,4-dinitrophenyl)ethylenediamine (pH 7.0, 37°C, presence of Mg2+) [Izidoro 2010]; 0.00015 mM for Abz-SRRKRRDVTPQ-N-(2,4-dinitrophenyl)ethylenediamine (pH 7.0, 37°C, presence of Mg2+) [Izidoro 2010]; 0.0002 mM for Abz-RKRSRRQVNTQ-N-(2,4-dinitrophenyl)ethylenediamine (pH 7.0, 37°C, presence of Mg2+) [Izidoro 2010]; 0.0002 mM for Abz-HRREKRSVALQ-N-(2,4-dinitrophenyl)ethylenediamine (pH 7.0, 37°C, presence of Mg2+) [Izidoro 2010]; 0.00021 mM for Abz-GRRTRREAIVQ-N-(2,4-dinitrophenyl)ethylenediamine (pH 7.0, 37°C, presence of Mg2+) [Izidoro 2010]; 0.00022 mM for Abz-HRREKRSVALQ-N-(2,4-dinitrophenyl)ethylenediamine (pH 7.0, 37°C, absence of Mg2+) [Izidoro 2010]; 0.00022 mM for Abz-RRRKKRGLSGQ-N-(2,4-dinitrophenyl)ethylenediamine (pH 7.0, 37°C, absence of Mg2+) [Izidoro 2010]; 0.00022 mM for Abz-RRRKKRGLSGQ-N-(2,4-dinitrophenyl)ethylenediamine (pH 7.0, 37°C, presence of Mg2+) [Izidoro 2010]; 0.00023 mM for Abz-RRRKKRSLFGQ-N-(2,4-dinitrophenyl)ethylenediamine (pH 7.0, 37°C, absence of Mg2+) [Izidoro 2010]; 0.00023 mM for Abz-RRRKKRSLFGQ-N-(2,4-dinitrophenyl)ethylenediamine (pH 7.0, 37°C, presence of Mg2+) [Izidoro 2010]; 0.00028 mM for Abz-HRRQKRSVALQ-N-(2,4-dinitrophenyl)ethylenediamine (pH 7.0, 37°C, absence of Mg2+) [Izidoro 2010]
KM in Homo sapiens: 0.00028 mM for Abz-LKRRRRDTQQQ-N-(2,4-dinitrophenyl)ethylenediamine (pH 7.0, 37°C, absence of Mg2+) [Izidoro 2010]; 0.0003 mM for Abz-HHRQRRSVSIQ-N-(2,4-dinitrophenyl)ethylenediamine (pH 7.0, 37°C, absence of Mg2+) [Izidoro 2010]; 0.00033 mM for Abz-NLRRRRDLVDQ-N-(2,4-dinitrophenyl)ethylenediamine (pH 7.0, 37°C, presence of Mg2+) [Izidoro 2010]; 0.00037 mM for Abz-HRRQKRSVALQ-N-(2,4-dinitrophenyl)ethylenediamine (pH 7.0, 37°C, presence of Mg2+) [Izidoro 2010]; 0.00038 mM for Abz-HKREKRQAKHQ-N-(2,4-dinitrophenyl)ethylenediamine (pH 7.0, 37°C, absence of Mg2+) [Izidoro 2010]; 0.00039 mM for Abz-RRRDKRSVALQ-N-(2,4-dinitrophenyl)ethylenediamine (pH 7.0, 37°C, absence of Mg2+) [Izidoro 2010]; 0.00039 mM for Abz-GIRRKRSVSHQ-N-(2,4-dinitrophenyl)ethylenediamine (pH 7.0, 37°C, absence of Mg2+) [Izidoro 2010]; 0.00041 mM for Abz-SKRSRRSVSVQ-N-(2,4-dinitrophenyl)ethylenediamine (pH 7.0, 37°C, absence of Mg2+) [Izidoro 2010]; 0.00041 mM for Abz-RRRDKRSVALQ-N-(2,4-dinitrophenyl)ethylenediamine (pH 7.0, 37°C, presence of Mg2+) [Izidoro 2010]; 0.00042 mM for Abz-GIRRKRSVSHQ-N-(2,4-dinitrophenyl)ethylenediamine (pH 7.0, 37°C, presence of Mg2+) [Izidoro 2010]; 0.00045 mM for Abz-SRRKRRDVTPQ-N-(2,4-dinitrophenyl)ethylenediamine (pH 7.0, 37°C, absence of Mg2+) [Izidoro 2010]; 0.00049 mM for Abz-SKRSRRSVSVQ-N-(2,4-dinitrophenyl)ethylenediamine (pH 7.0, 37°C, presence of Mg2+) [Izidoro 2010]; 0.00053 mM for Abz-TRRFRRSITEQ-N-(2,4-dinitrophenyl)ethylenediamine (pH 7.0, 37°C, absence of Mg2+) [Izidoro 2010]; 0.00053 mM for Abz-TRRFRRSITEQ-N-(2,4-dinitrophenyl)ethylenediamine (pH 7.0, 37°C, presence of Mg2+) [Izidoro 2010]; 0.00086 mM for Abz-SSRHRRALDTQ-N-(2,4-dinitrophenyl)ethylenediamine (pH 7.0, 37°C, absence of Mg2+) [Izidoro 2010]; 0.0012 mM for Abz-GRRTRREAIVQ-N-(2,4-dinitrophenyl)ethylenediamine (pH 7.0, 37°C, absence of Mg2+) [Izidoro 2010]; 0.0012 mM for Abz-RRRAKRSPKHQ-N-(2,4-dinitrophenyl)ethylenediamine (pH 7.0, 37°C, presence of Mg2+) [Izidoro 2010]; 0.0014 mM for Abz-NLRRRRDLVDQ-N-(2,4-dinitrophenyl)ethylenediamine (pH 7.0, 37°C, absence of Mg2+) [Izidoro 2010]; 0.0027 mM for Abz-HKREKRQAKHQ-N-(2,4-dinitrophenyl)ethylenediamine (pH 7.0, 37°C, presence of Mg2+) [Izidoro 2010]; 0.0032 mM for Abz-HHRQRRSVSIQ-N-(2,4-dinitrophenyl)ethylenediamine (pH 7.0, 37°C, presence of Mg2+) [Izidoro 2010]; 0.00416 mM for Abz-SSRHRRALDTQ-N-(2,4-dinitrophenyl)ethylenediamine (pH 7.0, 37°C, presence of Mg2+) [Izidoro 2010]; 0.005 mM for Abz-SRRKRRSASTQ-N-(2,4-dinitrophenyl)ethylenediamine (pH 7.0, 37°C, absence of Mg2+) [Izidoro 2010]
KM in Homo sapiens: 0.0052 mM for Abz-LKRRRRDTQQQ-N-(2,4-dinitrophenyl)ethylenediamine (pH 7.0, 37°C, presence of Mg2+) [Izidoro 2010]; 0.0065 mM for Abz-RKRSRRQVNTQ-N-(2,4-dinitrophenyl)ethylenediamine (pH 7.0, 37°C, absence of Mg2+) [Izidoro 2010]; 0.0122 mM for Abz-RRRAKRSPKHQ-N-(2,4-dinitrophenyl)ethylenediamine (pH 7.0, 37°C, absence of Mg2+) [Izidoro 2010]; 0.0155 mM for Abz-RRRKKRGLFGQ-N-(2,4-dinitrophenyl)ethylenediamine (pH 7.0, 37°C, absence of Mg2+) [Izidoro 2010]; 0.0155 mM for Abz-RRRKKRGLFGQ-N-(2,4-dinitrophenyl)ethylenediamine (pH 7.0, 37°C, presence of Mg2+) [Izidoro 2010]; 0.035 mM for DSSARIRRNAKG (pH 7.0, 37°C) [Susan-Resiga 2011]

References:
[Jean 1995a] Jean, F.; Boudreault, A.; Basak, A.; Seidah, N.G.; Lazure, C. Fluorescent peptidyl substrates as an aid in studying the substrate specificity of human prohormone convertase PC1 and human furin and designing a potent irreversible inhibitor (1995), J. Biol. Chem., 270, 19225-19231.
[Jean 1995b] Jean, F.; Basak, A.; DiMaio, J.; Seidah, N.G.; Lazure, C. An internally quenched fluorogenic substrate of prohormone convertase 1 and furin leads to a potent prohormone convertase inhibitor (1995), Biochem. J., 307, 689-695.
[Basak 2003] Basak, A.; Lazure, C. Synthetic peptides derived from the prosegments of proprotein convertase 1/3 and furin are potent inhibitors of both enzymes (2003), Biochem. J., 373, 231-239.
[Dahlen 1998] Dahlen, J.R.; Jean, F.; Thomas, G.; Foster, D.C.; Kisiel, W. Inhibition of soluble recombinant furin by human proteinase inhibitor 8 (1998), J. Biol. Chem., 273, 1851-1854.
[Krysan 1999] Krysan, D.J.; Rockwell, N.C.; Fuller, R.S. Quantitative characterization of furin specificity. Energetics of substrate discrimination using an internally consistent set of hexapeptidyl methylcoumarinamides (1999), J. Biol. Chem., 274, 23229-23234.
[Basak 2001] Basak, A.; Koch, P.; Dupelle, M.; Fricker, L.D.; Devi, L.A.; Chretien, M.; Seidah, N.G. Inhibitory specificity and potency of proSAAS-derived peptides toward proprotein convertase 1 (2001), J. Biol. Chem., 276, 32720-32728.
[Podsiadlo 2004] Podsiadlo, P.; Komiyama, T.; Fuller, R.S.; Blum, O. Furin inhibition by compounds of copper and zinc (2004), J. Biol. Chem., 279, 36219-36227.
[Kacprzak 2004] Kacprzak, M.M.; Peinado, J.R.; Than, M.E.; Appel, J.; Henrich, S.; Lipkind, G.; Houghten, R.A.; Bode, W.; Lindberg, I. Inhibition of furin by polyarginine-containing peptides: nanomolar inhibition by nona-D-arginine (2004), J. Biol. Chem., 279, 36788-36794.
[Dufour 2005] Dufour, E.K.; Desilets, A.; Longpre, J.M.; Leduc, R. Stability of mutant serpin/furin complexes: dependence on pH and regulation at the deacylation step (2005), Protein Sci., 14, 303-315.
[Shiryaev 2007] Shiryaev, S.A.; Remacle, A.G.; Ratnikov, B.I.; Nelson, N.A.; Savinov, A.Y.; Wei, G.; Bottini, M.; Rega, M.F.; Parent, A.; Desjardins, R.; Fugere, M.; Day, R.; Sabet, M.; Pellecchia, M.; Liddington, R.C.; Smith, J.W.; Mustelin, T.; Guiney, D.G.; Lebl, M.; Strongin, A.Y. Targeting host cell furin proprotein convertases as a therapeutic strategy against bacterial toxins and viral pathogens (2007), J. Biol. Chem., 282, 20847-20853.
[Komiyama 2009] Komiyama, T.; Coppola, J.M.; Larsen, M.J.; van Dort, M.E.; Ross, B.D.; Day, R.; Rehemtulla, A.; Fuller, R.S. Inhibition of furin/PC-catalyzed surface and intracellular processing by small molecules (2009), J. Biol. Chem., 284, 15729-15738.
[Izidoro 2009] Izidoro, M.A.; Gouvea, I.E.; Santos, J.A.; Assis, D.M.; Oliveira, V.; Judice, W.A.; Juliano, M.A.; Lindberg, I.; Juliano, L. A study of human furin specificity using synthetic peptides derived from natural substrates, and effects of potassium ions (2009), Arch. Biochem. Biophys., 487, 105-114.
[Basak 2010] Basak, A.; Chen, A.; Scamuffa, N.; Mohottalage, D.; Basak, S.; Khatib, A.M. Blockade of furin activity and furin-induced tumor cells malignant phenotypes by the chemically synthesized human furin prodomain (2010), Curr. Med. Chem., 17, 2214-2221.
[Becker 2010] Becker, G.L.; Sielaff, F.; Than, M.E.; Lindberg, I.; Routhier, S.; Day, R.; Lu, Y.; Garten, W.; Steinmetzer, T. Potent inhibitors of furin and furin-like proprotein convertases containing decarboxylated P1 arginine mimetics (2010), J. Med. Chem., 53, 1067-1075.
[Basak 2009] Basak, A.; Khatib, A.M.; Mohottalage, D.; Basak, S.; Kolajova, M.; Bag, S.S.; Basak, A. A novel enediynyl peptide inhibitor of furin that blocks processing of proPDGF-A, B and proVEGF-C (2009), PLoS ONE, 4, e7700.
[Izidoro 2010] Izidoro, M.A.; Assis, D.M.; Oliveira, V.; Santos, J.A.; Juliano, M.A.; Lindberg, I.; Juliano, L. Effects of magnesium ions on recombinant human furin: selective activation of hydrolytic activity upon substrates derived from virus envelope glycoprotein (2010), Biol. Chem., 391, 1105-1112.
[Sielaff 2011] Sielaff, F.; Than, M.E.; Bevec, D.; Lindberg, I.; Steinmetzer, T. New furin inhibitors based on weakly basic amidinohydrazones (2011), Bioorg. Med. Chem. Lett., 21, 836-840.
[Susan-Resiga 2011] Susan-Resiga, D.; Essalmani, R.; Hamelin, J.; Asselin, M.C.; Benjannet, S.; Chamberland, A.; Day, R.; Szumska, D.; Constam, D.; Bhattacharya, S.; Prat, A.; Seidah, N.G. Furin is the major processing enzyme of the cardiac-specific growth factor bone morphogenetic protein 10 (2011), J. Biol. Chem., 286, 22785-22794.
[Dahms 2018] Dahms, S.O.; Hardes, K.; Steinmetzer, T.; Than, M.E. X-ray structures of the proprotein convertase furin bound with substrate analogue inhibitors reveal substrate specificity determinants beyond the S4 pocket (2018), Biochemistry, 57, 925-934 .
[Hardes 2017] Hardes, K.; Ivanova, T.; Thaa, B.; McInerney, G.M.; Klokk, T.I.; Sandvig, K.; Kuenzel, S.; Lindberg, I.; Steinmetzer, T. Elongated and shortened peptidomimetic inhibitors of the proprotein convertase furin (2017), ChemMedChem, 12, 613-620 .
[Van Lam van 2019] Van Lam van, T.; Ivanova, T.; Hardes, K.; Heindl, M.R.; Morty, R.E.; Boettcher-Friebertshaeuser, E.; Lindberg, I.; Than, M.E.; Dahms, S.O.; Steinmetzer, T. Design, synthesis, and characterization of macrocyclic inhibitors of the proprotein convertase furin (2019), ChemMedChem, 14, 673-685 .
[Dahms 2016] Dahms, S.O.; Arciniega, M.; Steinmetzer, T.; Huber, R.; Than, M.E. Structure of the unliganded form of the proprotein convertase furin suggests activation by a substrate-induced mechanism (2016), Proc. Natl. Acad. Sci. USA, 113, 11196-11201 .